Phenalenes
Homo sapiens, Comparative Toxicogenomics Database, MeSH D043803

Phenalenes analog binds to protein:
- MTNR1A, MTNR1B (PMID 11063602)
